IGF
Organism: Homo sapiens
Source: Raredon 2019

Ligand -> receptor pairs (+ joins subunits):
IGF1 -> IGF1R

Ligand-side genes: IGF1 (Insulin-like growth factor 1)
Receptor genes: IGF1R (Insulin-like growth factor 1 receptor)